Reaction: (R)-mandelonitrile (MNXM1106179) + an oxidized flavin (MNXM729100) + H2O (WATER) = phenylacetonitrile (MNXM2709) + a reduced flavin (MNXM728238) + O2 (MNXM735438)
Not balanced or not checked.
Compounds:
- (R)-mandelonitrile (MNXM1106179; chebi:18450), C8H7NO, charge 0, SMILES N#C[C@H](O)C1=CC=CC=C1
- an oxidized flavin (MNXM729100; chebi:60531), C12H8N4O2*, charge -1, SMILES [*]N1C2=CC(C)=C(C)C=C2N=C2C(=O)[N-]C(=O)N=C21
- H2O (WATER; mnx:WATER), H2O, charge 0, SMILES [H]O[H]
- phenylacetonitrile (MNXM2709; chebi:25979), C8H7N, charge 0, SMILES N#CCC1=CC=CC=C1
- a reduced flavin (MNXM728238; chebi:62787), C12H11N4O2*, charge 0, SMILES [*]N1C2=CC(C)=C(C)C=C2NC2=C1NC(=O)NC2=O
- O2 (MNXM735438; chebi:15379), O2, charge 0, SMILES O=O

The same reaction in each source database:
- MetaCyc: phenylacetonitrile + dioxygen + a reduced [NADPH-hemoprotein reductase] => (R)-mandelonitrile + H2O + an oxidized [NADPH-hemoprotein reductase]

Names: phenylacetonitrile alpha-monooxygenase
EC numbers: 1.14.14.77 (phenylacetonitrile alpha-monooxygenase)
Source identifiers: MetaCyc RXN-18098
MetaNetX MNXR121404
